EC 2.4.1.10: levansucrase (BRENDA) (part 7 of 8)
Reaction: Sucrose + [6)-beta-D-fructofuranosyl-(2->]n alpha-D-glucopyranoside = D-glucose + [6)-beta-D-fructofuranosyl-(2->]n+1 alpha-D-glucopyranoside

Protein in Gluconobacter oxydans: GOX0873 (Q5FSK0) [Hill 2019]
Natural substrates and products in Gluconobacter oxydans: sucrose + [beta-D-fructofuranosyl-(2->6)]n alpha-D-glucopyranoside -> D-glucose + [beta-D-fructofuranosyl-(2->6)]n+1 alpha-D-glucopyranoside [Hill 2019]
Substrates and products in Gluconobacter oxydans: the enzyme also hydrolyzes sucrose to D-glucose and D-fructose [Hill 2019]; sucrose + sucrose -> D-glucose + levan [Hill 2019]
KM in Gluconobacter oxydans: 480 mM for sucrose (total activity, at pH 6.0 and 37°C) [Hill 2019]; 617 mM for sucrose (hydrolytic activity, at pH 6.0 and 37°C) [Hill 2019]; 674 mM for sucrose (transfructosylating activity, at pH 6.0 and 37°C) [Hill 2019]
kcat in Gluconobacter oxydans: 300000 s-1 for sucrose (hydrolytic activity, at pH 6.0 and 37°C) [Hill 2019]; 300000 s-1 for sucrose (transfructosylating activity, at pH 6.0 and 37°C) [Hill 2019]; 600000 s-1 for sucrose (total activity, at pH 6.0 and 37°C) [Hill 2019]
kcat/KM in Gluconobacter oxydans: 493 mM-1 s-1 for sucrose (transfructosylating activity, at pH 6.0 and 37°C) [Hill 2019]; 555 mM-1 s-1 for sucrose (hydrolytic activity, at pH 6.0 and 37°C) [Hill 2019]; 1192 mM-1 s-1 for sucrose (total activity, at pH 6.0 and 37°C) [Hill 2019]
Subunits in Gluconobacter oxydans: x * 47900, calculated from amino acid sequence [Hill 2019]
Cloning in Gluconobacter oxydans: expressed in Escherichia coli BL21(DE3) cells [Hill 2019]
Purification in Gluconobacter oxydans: HisTrap column chromatography [Hill 2019]

Protein in Actinomyces viscosus: studied in [Pabst 1979]
Substrates and products in Actinomyces viscosus: sucrose + (2,6-beta-D-fructosyl)n -> glucose + (2,6-beta-D-fructosyl)n+1 (product: high molecular weight branched levan) [Pabst 1979]; sucrose + (2,6-beta-D-fructosyl)n -> glucose + (2,6-beta-D-fructosyl)n+1 (product: product forms a complex with the enzyme) [Pabst 1979]
Inhibitors (-) in Actinomyces viscosus: Li+ (inactivation at 8 M) [Pabst 1979]
KM in Actinomyces viscosus: 12 mM for sucrose [Pabst 1979]
Specific activity in Actinomyces viscosus: 50 µmol/min/mg (partially purified enzyme from cell wall) [Pabst 1979]; 90 µmol/min/mg (partially purified extracellular enzyme) [Pabst 1979]
Localisation in Actinomyces viscosus: cell wall (associated) [Pabst 1979]; cell wall (cell wall associated enzyme is probably identical with the soluble extracellular one) [Pabst 1979]; extracellular (cell wall associated enzyme is probably identical with the soluble extracellular one) [Pabst 1979]
Molecular weight in Actinomyces viscosus: 220000 Da (extracellular, gel filtration) [Pabst 1979]; 250000 Da (cell-wall-associated enzyme form, gel filtration) [Pabst 1979]
Purification in Actinomyces viscosus: high ionic strength salt solutions fail to remove the enzyme from the cell wall, e.g. 8 M LiCl, 2 M KCl, 6 M CsCl, 2.5 M ammonium sulfate [Pabst 1979]; partial [Pabst 1979]

Protein in Bacillus subtilis 168: sacB (P05655) (NCIMB 11871) [Seibel 2006]; sacB (P05655) [Porras-Dominguez 2015, Ortiz-Soto 2019]; studied in [Porras-Dominguez 2017]
Natural substrates and products in Bacillus subtilis 168: levan synthesis from sucrose, structure analysis by NMR spectrometry, overview. Levan size analysis by gel filtration. As sucrose concentration increases, the average molecular weight of the low dextran distribution decreases, at 4°C compared to 37°C, the low molecular weight distribution region increases in size at any given substrate concentration, and a maximum of 20.64 kDa is obtained at 200 g/l [Porras-Dominguez 2015]; sucrose + [beta-D-fructofuranosyl-(2->6)]n alpha-D-glucopyranoside -> D-glucose + [beta-D-fructofuranosyl-(2->6)]n+1 alpha-D-glucopyranoside [Ortiz-Soto 2019]
Substrates and products in Bacillus subtilis 168: sucrose + cellobiose -> beta-D-glucopyranosyl-(1,4)-alpha-D-glucopyranosyl-(1,2)-beta-D-fructofuranoside + D-glucose [Seibel 2006]; sucrose + D-fucose -> beta-D-fructofuranosyl-alpha-D-fucopyranoside + D-glucose [Seibel 2006]; sucrose + D-galactose -> beta-D-fructofuranosyl-alpha-D-galactopyranoside + D-glucose [Seibel 2006]; sucrose + D-xylose -> beta-D-fructofuranosyl-alpha-D-xylopyranoside + D-glucose [Seibel 2006]; sucrose + melibiose -> raffinose + D-glucose [Seibel 2006]; measurement of sucrose hydrolysis, releasing D-glucose and D-fructose. As the reaction proceeds, SacB becomes less hydrolytic while transferase becomes preponderant to reach up to 80% at the end of the reaction [Porras-Dominguez 2015]; sucrose + sucrose -> 6-kestose + levanbiose + blastose + 1-kestose + ? [Porras-Dominguez 2017]; sucrose + H2O -> D-glucose + D-fructose [Ortiz-Soto 2019]; sucrose + sucrose -> 1-kestose + 6-kestose + neo-kestose + ? [Ortiz-Soto 2019]

Protein in Aspergillus awamori: studied in [Mostafa 2018]
Natural substrates and products in Aspergillus awamori: sucrose + [beta-D-fructofuranosyl-(2->6)]n alpha-D-glucopyranoside -> D-glucose + [beta-D-fructofuranosyl-(2->6)]n+1 alpha-D-glucopyranoside [Mostafa 2018]
Substrates and products in Aspergillus awamori: sucrose + sucrose -> D-glucose + levan [Mostafa 2018]
Activators (+) in Aspergillus awamori: NaCl (maximum activity at 3.0 M) [Mostafa 2018]
Specific activity in Aspergillus awamori: 2535 µmol/min/mg (crude enzyme, at pH 5.2 and 30°C) [Mostafa 2018]; 10590 µmol/min/mg (partially (4.178fold) purified enzyme, at pH 5.2 and 30°C) [Mostafa 2018]; 18511 µmol/min/mg (7.3fold purified enzyme, at pH 5.2 and 30°C) [Mostafa 2018]
Subunits in Aspergillus awamori: x * 44500, SDS-PAGE [Mostafa 2018]
Temperature optimum in Aspergillus awamori: 40 °C [Mostafa 2018]
Thermal stability in Aspergillus awamori: 45-55 °C (he partially purified enzyme form retains about 76% of its original activity after 1 h at 55°C while the purified form retains about 57% after 45 min. The half-life of the partially purified form is 3286, 1150, and 718 min at 45, 50 and 55°C, respectively. The half-life of the fully purified form is 575, 319 and 176 min at 45, 50 and 55°C, respectively) [Mostafa 2018]
Purification in Aspergillus awamori: partial purification by acetone precipitation. Full purification by acetone precipitation and DEAE-Sepharose column chromatography [Mostafa 2018]
Names used in Aspergillus awamori: fructansucrase [Mostafa 2018]

Protein in Klebsiella sp. L1: studied in [Desai 2019]
Substrates and products in Klebsiella sp. L1: sucrose + H2O -> glucose + fructose + levan + sucrose + fructooligosaccharides [Desai 2019]
Activators (+) in Klebsiella sp. L1: NaCl (maximum activity at 2% (w/v)) [Desai 2019]; sucrose (sucrose concentration at 10% (w/v) is the excellent levansucrase inducer) [Desai 2019]
Specific activity in Klebsiella sp. L1: 8.83 µmol/min/mg (crude enzyme, at pH 5.0 and 40°C) [Desai 2019]; 48.19 µmol/min/mg (after 5.45fold purification, at pH 5.0 and 40°C) [Desai 2019]
Localisation in Klebsiella sp. L1: extracellular [Desai 2019]
Subunits in Klebsiella sp. L1: x * 43000, SDS-PAGE [Desai 2019]
pH optimum in Klebsiella sp. L1: 5 [Desai 2019]
Temperature optimum in Klebsiella sp. L1: 40 °C [Desai 2019]
Purification in Klebsiella sp. L1: ammonium sulfate precipitation, DEAE-cellulose column chromatography and Sephadex G-100 gel filtration [Desai 2019]

Protein in Priestia megaterium DSM 319: DSM319; strain DSM319, gene sacB, expression in Escherichia coli, 74% identity at the amino acid sequence level with SacB from Bacillus subtilis [Homann 2007]; sacB (D5DC07) [Ortiz-Soto 2019]
Natural substrates and products in Priestia megaterium DSM 319: sucrose + [beta-D-fructofuranosyl-(2->6)]n alpha-D-glucopyranoside -> D-glucose + [beta-D-fructofuranosyl-(2->6)]n+1 alpha-D-glucopyranoside [Ortiz-Soto 2019]
Substrates and products in Priestia megaterium DSM 319: sucrose + (2,6-beta-D-fructosyl)n -> D-glucose + (2,6-beta-D-fructosyl)n+1 (polyfructan produced by the levansucrase from Bacillus megaterium has a molecular mass of 2711 kDa and consisted mainly of beta(2,6) linkages. Besides the polyfructan formation, the wild-type levansucrase of Bacillus megaterium also synthesizes five different detectable oligosaccharides. Three products are identified: 1-kestose (isokestose), 6-kestose and nystose which are known acceptors for the transfer of fructosyl units) [Homann 2007]; sucrose + ? -> blastose + ? (product: two-dimensional COSY, TOCSY, HMBC and HSQC experiments) [Homann 2007]; sucrose + ? -> polyfructan + ? (product: polyfructan, molecular mass of 2711 kDa and consisted mainly of beta(2-6) linkages) [Homann 2007]; sucrose + sucrose -> D-glucose + 1-kestose (product: identified by HPAEC) [Homann 2007]; sucrose + sucrose -> D-glucose + 6-kestose (product: identified by HPAEC) [Homann 2007]; sucrose + H2O -> D-glucose + D-fructose [Ortiz-Soto 2019]; sucrose + sucrose -> 1-kestose + 6-kestose + neo-kestose + ? [Ortiz-Soto 2019]

Protein in Pseudomonas syringae pv. tomato DC3000: lsc-3 (Q88BN6) (isozyme Lsc3, encoded by gene lsc3) [Visnapuu 2009]; lsc-3 (Q88BN6) (pv. tomato, gene lsc3) [Mardo 2014]; lsc-2 (Q883P5), lsc-3 (Q88BN6) (lsc-2 (Q883P5): pv. tomato, gene lsc2; lsc-3 (Q88BN6): pv. tomato, gene lsc3) [Visnapuu 2015]
Natural substrates and products in Pseudomonas syringae pv. tomato DC3000: isozyme Lsc3 synthesizes a high molecular weight fructan polymer, levan, from sucrose, but it also shows formation of fructooligosaccharides with potential prebiotic effects from both sucrose and raffinose, degrees of polymerization up to five, overview. Formation of fructooligosaccharides is enhanced by increased sucrose or raffinose concentrations of 600 mM and higher. Analysis of product in underivatized form by fully automated chip-based nanoelectrospray ionization, nanoESI, high-capacity ion trap mass spectrometry, HCT-MS. Structural analysis by tandem mass spectrometry, MS/MS, employing collision-induced dissociation at low energies, overview [Visnapuu 2009]; sucrose + beta-D-fructofuranosyl-[(2,6)beta-D-fructofuranosyl-]n alpha-D-glucopyranoside -> D-glucose + beta-D-fructofuranosyl-[(2,6)beta-D-fructofuranosyl-]n+1 alpha-D-glucopyranoside [Visnapuu 2009]; sucrose + alpha-D-glucosyl-(1->2)-[(2->6)-alpha-D-fructosyl]n -> D-glucose + alpha-D-glucosyl-(1->2)-[(2->6)-alpha-D-fructosyl]n+1 [Mardo 2014]
Substrates and products in Pseudomonas syringae pv. tomato DC3000: sucrose + beta-D-fructofuranosyl-[(2,6)beta-D-fructofuranosyl-]n alpha-D-glucopyranoside -> D-glucose + beta-D-fructofuranosyl-[(2,6)beta-D-fructofuranosyl-]n+1 alpha-D-glucopyranoside (sucrose is used as a starter unit to which fructose residues, cleaved from another sucrose molecule, become attached) [Visnapuu 2009]; assay of the growth phenotype of levansucrase-expressing bacteria on agar plate containing sucrose. Only wild-type Lsc3 produces levan giving a mucoid phenotype to the streaks of respective transformant. Quantitative evaluation of the sucrose-splitting (total) levansucrase activity on microplates [Mardo 2014]; 2 sucrose -> 6-kestose + D-glucose [Visnapuu 2015]; levan synthesis, the first reaction of levan synthesis is formation of 6-kestose from two molecules of sucrose, one acting as a fructosyl donor and the other as an acceptor. 6-Kestose is further extended through numerous transfructosylation reactions. The enzyme cleaves raffinose and stachyose [Visnapuu 2015]

Protein in Aerobacter levanicum: studied in [Reese 1966]
Natural substrates and products in Aerobacter levanicum: 6-beta-D-fructosyl)n is levan [Reese 1966]; sucrose + (2,6-beta-D-fructosyl)n -> glucose + (2,6-beta-D-fructosyl)n+1 (levan biosynthesis) [Reese 1966]
Substrates and products in Aerobacter levanicum: sucrose + (2,6-beta-D-fructosyl)n -> glucose + (2,6-beta-D-fructosyl)n+1 (product: product forms a complex with the enzyme) [Reese 1966]
Specific activity in Aerobacter levanicum: 470 µmol/min/mg (purified enzyme) [Reese 1966]
pH optimum in Aerobacter levanicum: 6 [Reese 1966]
Temperature optimum in Aerobacter levanicum: 37 °C (assay at) [Reese 1966]
Storage in Aerobacter levanicum: 4°C, stable for 2 weeks [Reese 1966]
Purification in Aerobacter levanicum: precipitation with levan [Reese 1966]

Protein in Pantoea agglomerans: NRRL B-1678 [Cote 1989]
Substrates and products in Pantoea agglomerans: sucrose + (2,6-beta-D-fructosyl)n -> glucose + (2,6-beta-D-fructosyl)n+1 (beta-D-fructofuranosidase activity) [Cote 1989]
KM in Pantoea agglomerans: 28 mM for sucrose [Cote 1989]
Localisation in Pantoea agglomerans: extracellular [Cote 1989]
Subunits in Pantoea agglomerans: x * 48000, SDS-PAGE, native form occurs as an aggregate [Cote 1989]
Molecular weight in Pantoea agglomerans: 48000 Da (x * 48000, SDS-PAGE, native form occurs as an aggregate) [Cote 1989]
pH optimum in Pantoea agglomerans: 6 [Cote 1989]
Thermal stability in Pantoea agglomerans: -18-52 °C (stable) [Cote 1989]
Purification in Pantoea agglomerans: partially, native enzyme forms aggregates [Cote 1989]

Protein in Bacillus sp. (in: Bacteria): studied in [Ben Ammar 2002]
Substrates and products in Bacillus sp. (in: Bacteria): sucrose + (2,6-beta-D-fructosyl)n -> glucose + (2,6-beta-D-fructosyl)n+1 [Ben Ammar 2002]
Metals and ions in Bacillus sp. (in: Bacteria): Fe2+ (4fold increase in activity at 5 mM) [Ben Ammar 2002]
Subunits in Bacillus sp. (in: Bacteria): x * 56000, SDS-PAGE [Ben Ammar 2002]
Molecular weight in Bacillus sp. (in: Bacteria): 56000 Da (x * 56000, SDS-PAGE) [Ben Ammar 2002]
pH optimum in Bacillus sp. (in: Bacteria): 6 [Ben Ammar 2002]
Temperature optimum in Bacillus sp. (in: Bacteria): 50 °C (levan production) [Ben Ammar 2002]; 60 °C [Ben Ammar 2002]
Thermal stability in Bacillus sp. (in: Bacteria): 50 °C (more than 1 h, completely stable) [Ben Ammar 2002]

Protein in Pseudomonas savastanoi pv. glycinea: A0A0P9RZM9 (gene lscB; two functional lsc alleles) [Mehmood 2015]
Function in Pseudomonas savastanoi pv. glycinea: malfunction (a hexR mutant of PG4180 is significantly growth-impaired when incubated with sucrose or glucose as sole carbon source, but exhibited wild type growth when arabinose is provided, higher transcript and protein levels of the enzyme occur in the hexR mutant as compared to the wild-type) [Mehmood 2015]; metabolism (coregulation of genes involved in extracellular sugar acquisition with those involved in intracellular energy-providing metabolic pathways in Pseudomonas syringae) [Mehmood 2015]; physiological function (plant sucrose is utilized by invading bacteria via the secreted enzyme, levansucrase, liberating glucose and forming the polyfructan levan. Transcription of lsc is controlled by the hexose metabolism repressor, HexR) [Mehmood 2015]
Expression in Pseudomonas savastanoi pv. glycinea: down-regulated (transcription of lsc is controlled by the hexose metabolism repressor, HexR, higher transcript and protein levels of the enzyme occur in the hexR mutant as compared to the wild-type) [Mehmood 2015]; up-regulated (the two functional lsc alleles are transcribed at virulence-promoting low temperatures) [Mehmood 2015]
Localisation in Pseudomonas savastanoi pv. glycinea: extracellular [Mehmood 2015]
Cloning in Pseudomonas savastanoi pv. glycinea: gene lsc, two functional alleles lscA and lscB, transcription of lsc is controlled by the hexose metabolism repressor, HexR, since potential HexR binding sites are identified upstream of both lsc genes, analysis of lsc expression by quantitative reverse transcriptase PCR (qRT-PCR) [Mehmood 2015]
Names used in Pseudomonas savastanoi pv. glycinea: Lsc [Mehmood 2015]

Protein in Streptococcus mutans: strains FA-1 and 6715 [Figures 1979]; studied in [Hettwer 1995]
Natural substrates and products in Streptococcus mutans: sucrose + (2,6-beta-D-fructosyl)n -> glucose + (2,6-beta-D-fructosyl)n+1 [Figures 1979]
Substrates and products in Streptococcus mutans: sucrose + (2,6-beta-D-fructosyl)n -> glucose + (2,6-beta-D-fructosyl)n+1 [Hettwer 1995]
Localisation in Streptococcus mutans: extracellular [Figures 1979, Hettwer 1995]
Molecular weight in Streptococcus mutans: amino acid N-terminal sequence alignment [Hettwer 1995]
Purification in Streptococcus mutans: partial, PAGE with Tween 80 to avoid aggregation of the enzyme [Figures 1979]
Names used in Streptococcus mutans: (2,6)-beta-D-fructan:D-glucose 6-fructosyltransferase [Figures 1979]

Protein in Triticum aestivum: var. Homeros [Verspreet 2013]
Substrates and products in Triticum aestivum: 1-kestotriose + sucrose -> 1,6-kestotetraose + ? (1-kestotriose is the preferred substrate) [Verspreet 2013]; 6G-kestotriose + sucrose -> 6-kestotriose + ? [Verspreet 2013]
Function in Triticum aestivum: physiological function (fructan accumulation occurs mainly in the first 2 weeks after anthesis, and a maximal fructan concentration of 2.5 mg fructan per kernel is reached at 16 days after anthesis. Fructan synthesis is catalyzed by 1-SST (sucrose:sucrose 1-fructosyltransferase) and 6-SFT (sucrose:fructan 6-fructosyltransferase), and to a lesser extent by 1-FFT (fructan:fructan 1-fructosyltransferase). Despite the presence of 6G-kestotriose in wheat kernel extracts, the measured 6G-FFT (fructan:fructan 6G-fructosyltransferase) activity levels are low) [Verspreet 2013]
Source tissue in Triticum aestivum: kernel [Verspreet 2013]; kernel (developing from anthesis until maturity. 1,6-Kestotetraose formation is prominent during the first 13 days after anthesis, and little or no 6-SFT activity is observed later on during maturation) [Verspreet 2013]
Names used in Triticum aestivum: 6-SFT [Verspreet 2013]; sucrose:fructan 6-fructosyltransferase [Verspreet 2013]

Protein in Natronococcus amylolyticus: C491_20192 (L9X0M4) [Hill 2019]
Natural substrates and products in Natronococcus amylolyticus: sucrose + [beta-D-fructofuranosyl-(2->6)]n alpha-D-glucopyranoside -> D-glucose + [beta-D-fructofuranosyl-(2->6)]n+1 alpha-D-glucopyranoside [Hill 2019]
Substrates and products in Natronococcus amylolyticus: the enzyme also hydrolyzes sucrose to D-glucose and D-fructose [Hill 2019]; sucrose + sucrose -> D-glucose + levan [Hill 2019]
Subunits in Natronococcus amylolyticus: x * 51400, calculated from amino acid sequence [Hill 2019]
Thermal stability in Natronococcus amylolyticus: 50 °C (the enzyme has a half-life of 11.8 min at 50°C) [Hill 2019]
Cloning in Natronococcus amylolyticus: expressed in Escherichia coli BL21(DE3) cells [Hill 2019]
Purification in Natronococcus amylolyticus: HisTrap column chromatography [Hill 2019]

Protein in Microbacterium laevaniformans: studied in [Li 2015a]
Natural substrates and products in Microbacterium laevaniformans: levansucrase catalyzes three distinct reactions depending on the fructosyl acceptor molecule, including polymerization, transfructosylation, and hydrolysis. Wide substrate specificity of levansucrase toward monosaccharides, disaccharides, and aromatic and alkyl alcohols, producing diverse sucrose analogues, hetero-oligosaccharides (especially lactosucrose), and fructosides, overview [Li 2015a]
Substrates and products in Microbacterium laevaniformans: levansucrase catalyzes three distinct reactions depending on the fructosyl acceptor molecule: polymerization (using the growing fructan chain as an acceptor), transfructosylation (using monosaccharides, disaccharides, or oligosaccharides as acceptors), and hydrolysis (using water as an acceptor), overview [Li 2015a]
Function in Microbacterium laevaniformans: metabolism (the enzyme is a key biocatalyst in the synthesis of levan and levan-type fructooligosaccharides) [Li 2015a]; physiological function (transfructosylation reaction is an important method for producing lactosucrose, in which sucrose and lactose serve as the fructosyl donor and acceptor, respectively) [Li 2015a]
Localisation in Microbacterium laevaniformans: extracellular [Li 2015a]
Application in Microbacterium laevaniformans: food industry (the enzyme is interesting in food and pharmaceutical industries for synthesis of diverse sucrose analogues, hetero-oligosaccharides (especially lactosucrose), and interesting fructosides from a wide range of substrates, i.e. monosaccharides, disaccharides, and aromatic and alkyl alcohols) [Li 2015a]

Protein in Brenneria goodwinii: A0A0G4JRN2 [Xu 2018a]
Substrates and products in Brenneria goodwinii: the enzyme also hydrolyzes sucrose to D-glucose and D-fructose [Xu 2018a]; sucrose + lactose -> lactosucrose + D-glucose (the production condition is optimized as pH at 6.0, temperature at 35°C, 5 units/ml enzyme, 180 g/l sucrose, and 180 g/l lactose) [Xu 2018a]
Subunits in Brenneria goodwinii: x * 49000, SDS-PAGE [Xu 2018a]
pH optimum in Brenneria goodwinii: 6 [Xu 2018a]
Temperature optimum in Brenneria goodwinii: 35 °C [Xu 2018a]
Cloning in Brenneria goodwinii: expressed in Escherichia coli BL21(DE3) cells [Xu 2018a]

Protein in Rahnella aquatilis JCM -1683: strain JCM-1683 [Ohtsuka 1992]
Substrates and products in Rahnella aquatilis JCM -1683: sucrose + (2,6-beta-D-fructosyl)n -> glucose + (2,6-beta-D-fructosyl)n+1 (various D-fructosyl acceptors, overview) [Ohtsuka 1992]; sucrose + D-maltose -> ? [Ohtsuka 1992]; sucrose + D-sorbitol -> ? [Ohtsuka 1992]; sucrose + D-xylose -> ? [Ohtsuka 1992]; sucrose + lactose -> ? [Ohtsuka 1992]

Protein in Rahnella aquatilis ATCC 33071: lsrA (O54435) (strain ATCC33071, gene lsrA) [Song 1998]; lsrA (O54435) [Ko 2019]
Natural substrates and products in Rahnella aquatilis ATCC 33071: sucrose + [beta-D-fructofuranosyl-(2->6)]n alpha-D-glucopyranoside -> D-glucose + [beta-D-fructofuranosyl-(2->6)]n+1 alpha-D-glucopyranoside [Ko 2019]
Substrates and products in Rahnella aquatilis ATCC 33071: sucrose + (2,6-beta-D-fructosyl)n -> glucose + (2,6-beta-D-fructosyl)n+1 (transfucosylation from sucrose to various acceptors, except sugar alcohols) [Song 1998]; sucrose + (2,6-beta-D-fructosyl)n -> glucose + (2,6-beta-D-fructosyl)n+1 (the degree of polymerization of levan produced at high temperature is lower than that produced at low temperature) [Song 1998]; sucrose + sucrose -> D-glucose + levan (the recombinant enzyme shows 80% conversion yield) [Ko 2019]

Protein in Actinomyces naeslundii WVU45: gene ftf [Bergeron 2001]
Natural substrates and products in Actinomyces naeslundii WVU45: sucrose + (2,6-beta-D-fructosyl)n -> glucose + (2,6-beta-D-fructosyl)n+1 (enzyme is probably involved in initiation and progression of dental caries and periodontal diseases) [Bergeron 2001]; sucrose + (2,6-beta-D-fructosyl)n -> alpha-D-glucose + (2,6-beta-D-fructosyl)n+1 (capacity to produce extracellular homopolysaccharides of fructose, modulation of the composition of the biofilms that form on teeth) [Bergeron 2001]
Substrates and products in Actinomyces naeslundii WVU45: inulin + H2O -> ? [Bergeron 2001]; sucrose + (2,6-beta-D-fructosyl)n -> glucose + (2,6-beta-D-fructosyl)n+1 (reverse reaction is probably catalyzed by a different levanase) [Bergeron 2001]; sucrose + (2,6-beta-D-fructosyl)n -> alpha-D-glucose + (2,6-beta-D-fructosyl)n+1 [Bergeron 2001]

Protein in Leuconostoc mesenteroides B-512 FMC: m1ft (Q5IS34) [Kang 2005]; studied in [Kang 2009]; gene mlft [Nam 2009]
Substrates and products in Leuconostoc mesenteroides B-512 FMC: sucrose + (2,6-beta-D-fructosyl)n -> glucose + (2,6-beta-D-fructosyl)n+1 [Kang 2005]; sucrose + hydroquinone -> D-glucose + 4-hydroxyphenyl-beta-D-fructofuranoside (product: NMR product analysis, the product shows anti-oxidation activities and inhibition of tyrosinase and of 1,1-diphenyl-2-picrylhydrazyl scavenging activity, it also shows inhibition of lipid peroxidation, kinetics, overview) [Kang 2009]; sucrose + acarbose -> D-glucose + 1'-beta-D-fructofuranosyl alpha-acarbose (product: product analysis and structure determination by NMR spectroscopy) [Nam 2009]

Protein in Burkholderia cepacia: studied in [Visnapuu 2015]
Substrates and products in Burkholderia cepacia: 2 sucrose -> 6-kestose + D-glucose [Visnapuu 2015]; levan synthesis, the first reaction of levan synthesis is formation of 6-kestose from two molecules of sucrose, one acting as a fructosyl donor and the other as an acceptor. 6-Kestose is further extended through numerous transfructosylation reactions [Visnapuu 2015]
Function in Burkholderia cepacia: physiological function (in addition to fructooligosaccharides, levansucrases produce polymeric levan, degree of polymerization of which can be very high) [Visnapuu 2015]
Localisation in Burkholderia cepacia: extracellular [Visnapuu 2015]
Names used in Burkholderia cepacia: LSD [Visnapuu 2015]

Protein in Bacillus licheniformis 8-37-0-1: gene sacB [Lu 2014]
Substrates and products in Bacillus licheniformis 8-37-0-1: broad transglycosylation capability of the levansucrase from Bacillus licheniformis strain 8-37-0-1, substrate specificity, overview. When using sucrose as the donor, the enzyme displays a wide range of acceptor specificity and is able to transfer fructosyl to a series of sugar acceptors including hexose, pentose, beta- or alpha-disaccharides, along with the difficult branched alcohols. Product analysis by mass and NMR spectrometry [Lu 2014]; sucrose + cellobiose -> D-glucose + beta-D-glucopyranosyl-(1->4)-beta-D-glucopyranosyl-(1->2)-beta-D-fructofuranoside [Lu 2014]; sucrose + D-xylose -> D-glucose + alpha-D-xylopyranosyl-(1->2)-beta-D-fructofuranoside [Lu 2014]; sucrose + lactose -> D-glucose + beta-D-galactopyranosyl-(1->4)-alpha-D-glucopyranosyl-(1->2)-beta-D-fructofuranoside [Lu 2014]; sucrose + maltose -> D-glucose + alpha-D-glucopyranosyl-(1->4)-alpha-D-glucopyranosyl-(1->2)-beta-D-fructofuranoside [Lu 2014]

References:
[Reese 1966] Reese, E.T.; Avigad, G. Purification of levansucrase by precipitation with levan (1966), Biochim. Biophys. Acta, 113, 79-83.
[Cote 1989] Cote, G.L.; Imam, S.H. Purification and properties of an extracellular levansucrase from Erwinia herbicola NRRL B-1678 (1989), Carbohydr. Res., 190, 299-307.
[Ohtsuka 1992] Ohtsuka, K.; Hino, S.; Fukushima, T.; Ozawa, O.; Kanematsu, T.; Uchida, T. Characterization of levansucrase from Rahnella aquatilis JCM-1683 (1992), Biosci. Biotechnol. Biochem., 56, 1373-1377.
[Pabst 1979] Pabst, M.J.; Cisar, J.O.; Trummel, C.L. The cell wall-associated levansucrase of Actinomyces viscosus (1979), Biochim. Biophys. Acta, 566, 274-282.
[Figures 1979] Figures, W.R.; Edwards, J.R. Resolution of the glycosyltransferase activities from two strains of Streptococcus mutans by polyacrylamide gel electrophoresis in the presence of Tween 80 (1979), Biochim. Biophys. Acta, 577, 142-146.
[Ben Ammar 2002] Ben Ammar, Y.; Matsubara, T.; Ito, K.; Iizuka, M.; Limpaseni, T.; Pongsawasdi, P.; Minamiura, N. Characterization of a thermostable levansucrase from Bacillus sp. TH4-2 capable of producing high molecular weight levan at high temperatures (2002), J. Biotechnol., 99, 111-119.
[Hettwer 1995] Hettwer, U.; Gross, M.; Rudolph, K. Purification and characterization of an extracellular levansucrase from Pseudomonas syringae pv. phaseolicola (1995), J. Bacteriol., 177, 2834-2839.
[Song 1998] Song, K.B.; Seo, J.W.; Kim, M.G.; Rhee, S.K. Levansucrase of Rahnella aquatilis ATCC33071: gene cloning, expression, and levan formation (1998), Ann. N. Y. Acad. Sci., 864, 506-511.
[Bergeron 2001] Bergeron, L.J.; Burne, R.A. Roles of fructosyltransferase and levanase-sucrase of Actinomyces naeslundii in fructan and sucrose metabolism (2001), Infect. Immun., 69, 5395-5402.
[Kang 2005] Kang, H.K.; Seo, M.Y.; Seo, E.S.; Kim, D.; Chung, S.Y.; Kimura, A.; Day, D.F.; Robyt, J.F. Cloning and expression of levansucrase from Leuconostoc mesenteroides B-512 FMC in Escherichia coli (2005), Biochim. Biophys. Acta, 1727, 5-15.
[Seibel 2006] Seibel, J.; Moraru, R.; Goetze, S.; Buchholz, K.; Naamnieh, S.; Pawlowski, A.; Hecht, H.J. Synthesis of sucrose analogues and the mechanism of action of Bacillus subtilis fructosyltransferase (levansucrase) (2006), Carbohydr. Res., 341, 2335-2349.
[Homann 2007] Homann, A.; Biedendieck, R.; Gtze, S.; Jahn, D.; Seibel, J. Insights into polymer versus oligosaccharide synthesis: mutagenesis and mechanistic studies of a novel levansucrase from Bacillus megaterium (2007), Biochem. J., 407, 189-198.
[Kang 2009] Kang, J.; Kim, Y.M.; Kim, N.; Kim, D.W.; Nam, S.H.; Kim, D. Synthesis and characterization of hydroquinone fructoside using Leuconostoc mesenteroides levansucrase (2009), Appl. Microbiol. Biotechnol., 83, 1009-1016.
[Nam 2009] Nam, S.; Moon, Y.; Kang, J.; Kim, Y.; Robyt, J.; Kim, D. Synthesis, structural analysis and application of novel acarbose-fructoside using levansucrase (2009), Enzyme Microb. Technol., 45, 247-252.
[Visnapuu 2009] Visnapuu, T.; Zamfir, A.D.; Mosoarca, C.; Stanescu, M.D.; Alamaee, T. Fully automated chip-based negative mode nanoelectrospray mass spectrometry of fructooligosaccharides produced by heterologously expressed levansucrase from Pseudomonas syringae pv. tomato DC3000 (2009), Rapid Commun. Mass Spectrom., 23, 1337-1346.
[Li 2015a] Li, W.; Yu, S.; Zhang, T.; Jiang, B.; Mu, W. Recent novel applications of levansucrases (2015), Appl. Microbiol. Biotechnol., 99, 6959-6969.
[Mehmood 2015] Mehmood, A.; Abdallah, K.; Khandekar, S.; Zhurina, D.; Srivastava, A.; Al-Karablieh, N.; Alfaro-Espinoza, G.; Pletzer, D.; Ullrich, M.S. Expression of extra-cellular levansucrase in Pseudomonas syringae is controlled by the in planta fitness-promoting metabolic repressor HexR (2015), BMC Microbiol., 15, 48.
[Porras-Dominguez 2015] Porras-Dominguez, J.R.; Avila-Fernandez, A.; Miranda-Molina, A.; Rodriguez-Alegria, M.E.; Munguia, A.L. Bacillus subtilis 168 levansucrase (SacB) activity affects average levan molecular weight (2015), Carbohydr. Polym., 132, 338-344.
[Mardo 2014] Mardo, K.; Visnapuu, T.; Gromkova, M.; Aasamets, A.; Viigand, K.; Vija, H.; Alamaee, T. High-throughput assay of levansucrase variants in search of feasible catalysts for the synthesis of fructooligosaccharides and levan (2014), Molecules, 19, 8434-8455.
[Visnapuu 2015] Visnapuu, T.; Mardo, K.; Alamaee, T. Levansucrases of a Pseudomonas syringae pathovar as catalysts for the synthesis of potentially prebiotic oligo- and polysaccharides (2015), New Biotechnol., 32, 597-605.
[Verspreet 2013] Verspreet, J.; Cimini, S.; Vergauwen, R.; Dornez, E.; Locato, V.; Le Roy, K.; De Gara, L.; Van den Ende, W.; Delcour, J.A.; Courtin, C.M. Fructan metabolism in developing wheat (Triticum aestivum L.) kernels (2013), Plant Cell Physiol., 54, 2047-2057.
[Lu 2014] Lu, L.; Fu, F.; Zhao, R.; Jin, L.; He, C.; Xu, L.; Xiao, M. A recombinant levansucrase from Bacillus licheniformis 8-37-0-1 catalyzes versatile transfructosylation reactions (2014), Process Biochem., 49, 1503-1510.
[Porras-Dominguez 2017] Porras-Dominguez, J.R.; Rodriguez-Alegria, M.E.; Avila-Fernandez, A.; Montiel-Salgado, S.; Lopez-Munguia, A. Levan-type fructooligosaccharides synthesis by a levansucrase-endolevanase fusion enzyme (LevB1SacB) (2017), Carbohydr. Polym., 177, 40-48 .
[Xu 2018a] Xu, W.; Liu, Q.; Yu, S.; Zhang, T.; Mu, W. Synthesis of Lactosucrose Using a Recombinant Levansucrase from Brenneria goodwinii (2018), Appl. Biochem. Biotechnol., 186, 292-305 .
[Desai 2019] Desai, M.; Patel, K. Isolation, optimization, and purification of extracellular levansucrase from nonpathogenic Klebsiella strain L1 isolated from waste sugarcane bagasse (2019), Biocatal. Agricult. Biotechnol., 19, 101107 .
[Ortiz-Soto 2019] Ortiz-Soto, M.E.; Porras-Dominguez, J.R.; Seibel, J.; Lopez-Munguia, A. A close look at the structural features and reaction conditions that modulate the synthesis of low and high molecular weight fructans by levansucrases (2019), Carbohydr. Polym., 219, 130-142 .
[Hill 2019] Hill, A.; Chen, L.; Mariage, A.; Petit, J.; De Berardinis, V.; Karboune, S. Discovery of new levansucrase enzymes with interesting properties and improved catalytic activity to produce levan and fructooligosaccharides (2019), Catal. Sci. Technol., 9, 2931-2944 .
[Mostafa 2018] Mostafa, F.A.; Abdel Wahab, W.A.; Salah, H.A.; Nawwar, G.A.M.; Esawy, M.A. Kinetic and thermodynamic characteristic of Aspergillus awamori EM66 levansucrase (2018), Int. J. Biol. Macromol., 119, 232-239 .
[Ko 2019] Ko, H.; Bae, J.H.; Sung, B.H.; Kim, M.J.; Kim, C.H.; Oh, B.R.; Sohn, J.H. Efficient production of levan using a recombinant yeast Saccharomyces cerevisiae hypersecreting a bacterial levansucrase (2019), J. Ind. Microbiol. Biotechnol., 46, 1611-1620 .